Pathway: glycine biosynthesis
Organism: Roseiflexus sp. (strain RS-1)

Class: Amino-acid biosynthesis

Sub-pathway: glycine from L-serine
Step 1 of 1: Serine hydroxymethyltransferase, gene glyA (RoseRS_0389), UniProt A5UQB7, EC 2.1.2.1
  (6R)-5,10-methylene-5,6,7,8-tetrahydrofolate + glycine + H2O = (6S)-5,6,7,8-tetrahydrofolate + L-serine [RHEA:15481]
  Cofactors: pyridoxal 5'-phosphate
  Location: Cytoplasm
  Evidence for the pathway: by sequence model
